Target: CHAF1A+CHAF1B+RBBP4
Organism: Homo sapiens
Identifier: complex of Q09028_Q13111_Q13112

Regulation collected from pathway and interaction resources:
- Binding partners, no direction known: CSNK2A1+CSNK2B [SPIKE; PMID 12396231]

Intercellular roles and location: intracellular